1,2-Dihydroxy-1,2-dihydrophenylacetyl-CoA (cpd16740) in ModelSEED biochemistry

formula C29H40N7O19P3S, charge -4, mass 915.0

BiGG 2dhphaccoa

Formed in:
- O2 + Phenylacetyl-CoA + H2 <=> 1,2-Dihydroxy-1,2-dihydrophenylacetyl-CoA (rxn12776)
Consumed in:
- 2 H2O + CoA + 1,2-Dihydroxy-1,2-dihydrophenylacetyl-CoA <=> Acetyl-CoA + H+ + (3S)-3-Hydroxyadipyl-CoA + H2 (rxn12772)